A pathway in Homo sapiens.

How the pathway is wired (the order is not curated; it follows the arrows of the diagram):
1. GEF -> GTPase
2. GTPase -> (MAP3K5, MAP3K12, MAP3K1, MAP3K9, MAP3K7, MAP3K8, MAP3K10, MAP3K11, MAP3K21)
3. GTPase -> (BRAF, RAF1, ARAF)
4. (MAP3K5, MAP3K12, MAP3K1, MAP3K9, MAP3K7, MAP3K8, MAP3K10, MAP3K11, MAP3K21) -> (MAP2K4, MAP2K7)
5. (MAP2K4, MAP2K7) -> (MAPK8, MAPK9, MAPK10)
6. (MAPK8, MAPK9, MAPK10) -> PARP14
7. (MAPK8, MAPK9, MAPK10) -> (MAPK8, MAPK9, MAPK10)
8. (MAPK8, MAPK9, MAPK10) -> PARP1 [nucleus]
9. (MAP3K5, MAP3K12, MAP3K1, MAP3K9, MAP3K7, MAP3K8, MAP3K10, MAP3K11, MAP3K21) -> (MAP2K3, MAP2K4, MAP2K6)
10. (MAP2K3, MAP2K4, MAP2K6) -> (MAPK14, MAPK11, MAPK12, MAPK13)
11. (MAPK14, MAPK11, MAPK12, MAPK13) -> (MAPK14, MAPK11, MAPK12, MAPK13)
12. (BRAF, RAF1, ARAF) -> (MAP2K1, MAP2K2)
13. (MAP2K1, MAP2K2) -> (MAPK3, MAPK1)
14. (MAPK3, MAPK1) -> TNKS
15. (MAPK3, MAPK1) -> (MAPK3, MAPK1)
16. (MAPK3, MAPK1) -> PARP1 [nucleus]
17. (MAPK3, MAPK1) -> TF [nucleus]
18. PARP1 [nucleus] -> Adaptor:GEF complex
19. PARP1 [nucleus] -> (MAPK3, MAPK1)
20. TF [nucleus] drives transcription or translation of PARP1 [nucleus]
21. PARP14 -> (MAPK8, MAPK9, MAPK10)
22. (TNKS, TNKS2) -> (MAPK8, MAPK9, MAPK10)
23. PARP1 [nucleus] -> (MAPK8, MAPK9, MAPK10)
24. PARP1 [nucleus] -> (MAPK14, MAPK11, MAPK12, MAPK13)
25. PARP1 [nucleus] -> ATF4 [nucleus]
26. ATF4 [nucleus] drives transcription or translation of DUSP1 [nucleus]
27. DUSP1 [nucleus] -| (MAPK14, MAPK11, MAPK12, MAPK13)
28. DUSP1 [nucleus] -| (MAPK8, MAPK9, MAPK10)

Members (34): MAP2K1, MAPK3, TF, TNKS, PARP1, PARP14, MAP2K4, MAPK14, MAPK8, DUSP1, ATF4, MAP2K3, MAP2K6, MAP2K7, MAP2K2, MAPK1, MAPK9, MAPK10, MAPK11, MAPK12, MAPK13, BRAF, RAF1, ARAF, MAP3K5, MAP3K12, MAP3K1, MAP3K9, MAP3K7, MAP3K8, TNKS2, MAP3K10, MAP3K11, MAP3K21

This is the pathway: MAPK signaling and ARTD family members
Organism: Homo sapiens. WikiPathways WP5530.
Classified as: mitogen activated protein kinase signaling pathway

The mitogen-activated protein kinase (MAPK) pathway is a series of cytoplasmic phosphorylation events triggered by the binding of mitogens, growth factors, and cytokines to their receptors.


*MAPK signaling effects on ARTD family members:*

ERK signaling positively regulates both the expression and activity of PARP1.  When MEK, the kinase upstream of ERK in the MAPK cascade, was inhibited in conditioned medium-stimulated endothelial cells, it decreased PARP1 expression. On the other hand, overexpressing p-ERK2 in neurons led to an increase in PARP1 activity.


ERK signaling also influences Tankyrase 1 activity. In 3T3-L1 fibroblasts and adipocytes stimulated by insulin, PDGF, and EGF, ERK phosphorylates Tankyrase 1.


JNK1 has been suggested as a positive regulator of PARP1 activation during H2O2-induced cell death in mouse embryonic fibroblasts (MEFs). In the context of multiple myeloma, JNK2 enhances PARP14 protein levels through an unknown mechanism.


*Positive regulation:*

MAPK signaling is positively regulated by PARP1 and Tankyrase 1/2. Under normal conditions, phosphorylation of ERK1/2 (p-ERK1/2) by MEK1/2 (MAPKK) induces conformational changes that activate ERK1/2, leading to the phosphorylation of downstream targets that promote cell growth, survival, and migration.


Perfusing rat hearts with a cytostatic agent increased cardiotoxicity and phosphorylation of ERK, JNK, and p38. Inhibition of PARP1-dependent ADP-ribosylation with BGP-15 significantly reduces MAPK phosphorylation.


PARP1 activation also correlates with JNK and p38 signaling in various cell types, especially in the context of ROS-dependent PARP1 activation and cell death, which depends on JNK and/or p38 signaling.


Although primarily observed in Drosophila melanogaster rather than mammalian cells, Tankyrase 1/2 have been implicated in JNK activation.


*Negative regulation:*

In the case of Salmonella infection in human colonic epithelial cells, PARP inhibitor PJ-34 treatment increases ERK phosphorylation, NF-κB signaling, and IL-6 production/secretion, even at early time points.


Inhibition of PARP1 increased ERK activation and reduced cell death in H2O2-induced apoptosis of human WRL-68 cells, while simultaneously lowering p-JNK and p-p38 levels. PARP14 interacts with and likely ADP-ribosylate JNK1, inhibiting its kinase activity and reducing JNK1-dependent apoptosis. Similarly, inhibition of PARP14 with PJ-34 leads to increased JNK1 activity and enhanced cell death.

Linked pathways: NF-kB; JAK/STAT; Wnt/Beta-catenin; MAPK; AKT
Diagram labels: ARTD family members and signaling pathways; MAPKKK; Rafs / Mos; MKK3/4/6; MEK1/2; MKK4/7; ERK1/2; JNK1-3; p38a/b/g/d; MKP-1
Notes on components:
- MAP2K1: "MEK1/2" in source
- MAPK3: "ERK1/2" in source
- TNKS: "TNKS1" in source
- MAPK14: "p38a/b/g/d" in source
- MAPK8: "JNK1-3" in source
- DUSP1: "MKP-1" in source
- MAP2K3: "MKK3/4/6" in source
- MAP2K4: "MKK3/4/6" in source
- MAP2K6: "MKK3/4/6" in source
- MAP2K7: "MKK4/7" in source
- MAP2K2: "MEK1/2" in source
- MAPK1: "ERK1/2" in source
- MAPK9: "JNK1-3" in source
- MAPK10: "JNK1-3" in source
- MAPK11: "p38a/b/g/d" in source
- MAPK12: "p38a/b/g/d" in source
- MAPK13: "p38a/b/g/d" in source
- BRAF: "Rafs / Mos" in source
- RAF1: "Rafs / Mos" in source
- ARAF: "Rafs / Mos" in source
- MAP3K5: "MAPKKK" in source / "ASK" in source
- MAP3K12: "MAPKKK" in source, "DLK" in source
- MAP3K1: "MAPKKK" in source, "MEKK" in source
- MAP3K9: "MAPKKK" in source, "MLK" in source
- MAP3K7: "MAPKKK" in source, "TAK1" in source
- MAP3K8: "MAPKKK" in source, "TLP2" in source
- MAP3K10: "MAPKKK" in source, "MLK" in source
- MAP3K11: "MAPKKK" in source, "MLK" in source
- MAP3K21: "MAPKKK" in source, "MLK" in source
References:
- Boehi F et al. (2021) Interplay between ADP-ribosyltransferases and essential cell signaling pathways controls cellular responses. Cell Discov. PMID 34725336